MNXR162135: Phospholipase D (18:2(9Z,12Z)/18:0) (phosphatidylcholine)

Reaction: 1-9,12-octadecadienoyl-2-octadecanoyl-sn-glycerol-3-phosphate + choline = Phosphatidylcholine(18:2(9Z,12Z)/18:0) + H2O
Not balanced or not checked.
Compounds:
- 1-9,12-octadecadienoyl-2-octadecanoyl-sn-glycerol-3-phosphate (MNXM1093564; biggM:pa182n6180)
- choline (MNXM90; chebi:15354), C5H14NO, charge 1, SMILES C[N+](C)(C)CCO
- Phosphatidylcholine(18:2(9Z,12Z)/18:0) (MNXM1093781; biggM:pc182n6180)
- H2O (WATER; mnx:WATER), H2O, charge 0, SMILES [H]O[H]

The same reaction in each source database:
- BiGG PLDPC_LNA_STC_c (Phospholipase D (18:2(9Z,12Z)/18:0) (phosphatidylcholine)): Choline C5H14NO + H+ + 1-9,12-octadecadienoyl-2-octadecanoyl-sn-glycerol-3-phosphate = H2O H2O + Phosphatidylcholine(18:2(9Z,12Z)/18:0)
